# References for The Brachyspira holin (B-Hol) Family (TC 1.E.55)

Matson, E.G., M.G. Thompson, S.B. Humphrey, R.L. Zuerner, and T.B. Stanton. (2005). Identification of genes of VSH-1, a prophage-like gene transfer agent of Brachyspira hyodysenteriae. J. Bacteriol. 187: 5885-5892.